MNXR145090: L glutamate transport into mitochondria via hydroxide ion antiport

Reaction: PMF [side 1] + L-glutamate [side 1] + H2O [side 2] = PMF [side 2] + L-glutamate [side 2] + H2O [side 1]
Mass and charge balanced. Transport between compartments.

The same reaction in each source database:
- BiGG GLUt5m (L glutamate transport into mitochondria via hydroxide ion antiport): L-Glutamate [mitochondrion] + Hydroxide ion HO [cytosol] = L-Glutamate [cytosol] + Hydroxide ion HO [mitochondrion]
- ModelSEED rxn09750 (Transport of glutamate, mitochondrial; L-glutamate transport via hydroxide ion antiport; Transport of glutamate; U135): L-Glutamate [inside] + hydroxide ion [outside] = L-Glutamate [outside] + hydroxide ion [inside]
